Relations of Homo sapiens THEMIS in PhosphoSitePlus, through Pathway Commons

THEMIS has its phosphorylation controlled by LCK [PMID 23460737]; ZAP70 [PMID 23460737].